Konduru2020 - Genome-scale metabolic reconstruction and in silico analysis of rice leaf blight pathogen, Xanthomonas oryzae (BioModels MODEL1912100001): Purine metabolism, Pyrimidine metabolism
Organism: Xanthomonas oryzae
90 reactions and 52 genes.

- ATP + H2O → ADP + H+ + Phosphate in the cytosol or cell or cytosol. ATPPASE (EC 3.6.1.8), encoded by XOO1790.
- ATP + H2O → AMP + H+ + Diphosphate in the cytosol or cell or cytosol. ATPASE (EC 3.6.1.8), encoded by XOO1790.
- ATP → cAMP + Diphosphate in the cytosol or cell or cytosol. ADNC (EC 4.6.1.1), encoded by XOO1860.
- AMP + ATP → 2 ADP in the cytosol or cell or cytosol. Adenylate kinase (EC 2.7.4.3), encoded by XOO0963.
- ATP + UDP → ADP + UTP in the cytosol or cell or cytosol. Nucleoside-diphosphate kinase (ATP:UDP) (EC 2.7.4.6), encoded by XOO2535.
- ATP + L-Glutamine + H2O + UTP → ADP + CTP + L-Glutamate + 2 H+ + Phosphate in the cytosol or cell or cytosol. CTP synthase  NH3 (EC 6.3.4.2), encoded by XOO2967.
- CTP + H2O → CMP + H+ + Diphosphate in the cytosol or cell or cytosol. CTPASE (EC 3.6.1.8), encoded by XOO1790.
- CTP + H2O → CDP + H+ + Phosphate in the cytosol or cell or cytosol. Nucleoside-triphosphatase (CTP) (EC 3.6.1.15), no gene assigned.
- ATP + CDP → ADP + CTP in the cytosol or cell or cytosol. Nucleoside-diphosphate kinase (ATP:CDP) (EC 2.7.4.6), encoded by XOO2535.
- CDP + Reduced thioredoxin → dCDP + H2O + Oxidized thioredoxin in the cytosol or cell or cytosol. Ribonucleoside-diphosphate reductase (CDP) (EC 1.17.4.1), encoded by XOO0474 and XOO0475.
- ATP + dCDP → ADP + dCTP in the cytosol or cell or cytosol. Nucleoside-diphosphate kinase (ATP:dCDP) (EC 2.7.4.6), encoded by XOO2535.
- dCTP + H2O → dUTP + Ammonia in the cytosol or cell or cytosol. DCTP deaminase (EC 3.5.4.13), encoded by XOO3278.
- dUTP + H2O → dUMP + H+ + Diphosphate in the cytosol or cell or cytosol. DUTP diphosphatase (EC 3.6.1.23), encoded by XOO0497.
- dUMP + 5,10-Methylenetetrahydrofolate ⇌ 7,8-Dihydrofolate + dTMP in the cytosol or cell or cytosol. Thymidylate synthase (EC 2.1.1.45), encoded by XOO3752.
- ATP + Thymidine ⇌ ADP + dTMP + H+ in the cytosol or cell or cytosol. Thymidine kinase (ATP:thymidine) (EC 2.7.1.21), encoded by XOO0241.
- dTMP + H2O → Phosphate + Thymidine in the cytosol or cell or cytosol. 5'-nucleotidase (dTMP) (EC 3.1.3.5), encoded by XOO2434 or XOO2956 or XOO4323.
- ATP + dTMP ⇌ ADP + dTDP in the cytosol or cell or cytosol. DTMP kinase (EC 2.7.4.9), encoded by XOO0431.
- ATP + dTDP → ADP + dTTP in the cytosol or cell or cytosol. NDPK9 (EC 2.7.4.6), encoded by XOO2535.
- dUMP + H2O → Deoxyuridine + Phosphate in the cytosol or cell or cytosol. 5'-nucleotidase (dUMP) (EC 3.1.3.5), encoded by XOO2434 or XOO2956 or XOO4323.
- H+ + NADPH + Oxidized thioredoxin ⇌ NADP+ + Reduced thioredoxin in the cytosol or cell or cytosol. Thioredoxin reductase (NADPH) (EC 1.8.1.9), encoded by XOO2547.
- ADP + Reduced thioredoxin ⇌ dADP + H2O + Oxidized thioredoxin in the cytosol or cell or cytosol. Ribonucleoside-diphosphate reductase (ADP) (EC 1.17.4.1), encoded by XOO0474 and XOO0475.
- ATP + dADP → ADP + dATP in the cytosol or cell or cytosol. Nucleoside-diphosphate kinase (ATP:dADP) (EC 2.7.4.6), encoded by XOO2535.
- Reduced thioredoxin + UDP → dUDP + H2O + Oxidized thioredoxin in the cytosol or cell or cytosol. Ribonucleoside-diphosphate reductase (UDP) (EC 1.17.4.1), encoded by XOO0474 and XOO0475.
- ATP + dUDP → ADP + dUTP in the cytosol or cell or cytosol. Nucleoside-diphosphate kinase (ATP:dUDP) (EC 2.7.4.6), encoded by XOO2535.
- GDP + Reduced thioredoxin → dGDP + H2O + Oxidized thioredoxin in the cytosol or cell or cytosol. Ribonucleoside-diphosphate reductase (GDP) (EC 1.17.4.1), encoded by XOO0474 and XOO0475.
- ATP + dGDP → ADP + dGTP in the cytosol or cell or cytosol. Nucleoside-diphosphate kinase (ATP:dGDP) (EC 2.7.4.6), encoded by XOO2535.
- dGTP + H2O → Deoxyguanosine + Inorganic triphosphate in the cytosol or cell or cytosol. Nucleoside triphosphate tripolyhydrolase (EC 3.1.5.1), encoded by XOO4247.
- ATP + N2-Formyl-N1-(5-phospho-D-ribosyl)glycinamide + L-Glutamine + H2O ⇌ ADP + 2-(Formamido)-N1-(5-phospho-D-ribosyl)acetamidine + L-Glutamate + H+ + Phosphate in the cytosol or cell or cytosol. Phosphoribosylformylglycinamidine synthase (EC 6.3.5.3), encoded by XOO0841.
- ATP + 2-(Formamido)-N1-(5-phospho-D-ribosyl)acetamidine → ADP + 5-amino-1-(5-phospho-D-ribosyl)imidazole + 2 H+ + Phosphate in the cytosol or cell or cytosol. Phosphoribosylaminoimidazole synthase (EC 6.3.3.1), encoded by XOO1297.
- 5-amino-1-(5-phospho-D-ribosyl)imidazole + CO2 ⇌ 5-amino-1-(5-phospho-D-ribosyl)imidazole-4-carboxylate + H+ in the cytosol or cell or cytosol. Phosphoribosylaminoimidazole carboxylase (EC 4.1.1.21), encoded by XOO3209 and XOO3210.
- 5-amino-1-(5-phospho-D-ribosyl)imidazole-4-carboxylate + L-Aspartate + ATP ⇌ (S)-2-[5-Amino-1-(5-phospho-D-ribosyl)imidazole-4-carboxamido]succinate + ADP + H+ + Phosphate in the cytosol or cell or cytosol. PRASCS (EC 6.3.2.6), encoded by XOO4054.
- (S)-2-[5-Amino-1-(5-phospho-D-ribosyl)imidazole-4-carboxamido]succinate ⇌ 5-Amino-1-(5-Phospho-D-ribosyl)imidazole-4-carboxamide + Fumarate in the cytosol or cell or cytosol. ADSL2 (EC 4.3.2.2), encoded by XOO2048.
- N6-(1,2-Dicarboxyethyl)-AMP ⇌ AMP + Fumarate in the cytosol or cell or cytosol. ADSL1 (EC 4.3.2.2), encoded by XOO2048.
- (S)-Dihydroorotate + Fumarate ⇌ Orotate + Succinate in the cytosol or cell or cytosol. DHORFOR_S (EC 1.3.98.1), encoded by XOO2237.
- Orotidine 5'-phosphate + Diphosphate ⇌ Orotate + 5-Phospho-alpha-D-ribose 1-diphosphate in the cytosol or cell or cytosol. Orotate phosphoribosyltransferase (EC 2.4.2.10), encoded by XOO0508.
- Adenine + 5-Phospho-alpha-D-ribose 1-diphosphate → AMP + Diphosphate in the cytosol or cell or cytosol. Adenine phosphoribosyltransferase (EC 2.4.2.7), encoded by XOO2717.
- 5-Phospho-alpha-D-ribose 1-diphosphate + Uracil → Diphosphate + UMP in the cytosol or cell or cytosol. Uracil phosphoribosyltransferase (EC 2.4.2.9), encoded by XOO2501.
- ATP + UMP ⇌ ADP + UDP in the cytosol or cell or cytosol. UMP kinase (EC 2.7.4.14), encoded by XOO2179.
- H2O + UTP ⇌ H+ + Diphosphate + UMP in the cytosol or cell or cytosol. UTPASE (EC 3.6.1.8), encoded by XOO1790.
- H2O + UMP → Phosphate + Uridine in the cytosol or cell or cytosol. 5'-nucleotidase (UMP) (EC 3.1.3.5), encoded by XOO2434 or XOO2956 or XOO4323.
- L-Glutamine + H2O + 5-Phospho-alpha-D-ribose 1-diphosphate → L-Glutamate + Diphosphate + 5-Phospho-beta-D-ribosylamine in the cytosol or cell or cytosol. Glutamine phosphoribosyldiphosphate amidotransferase (EC 2.4.2.14), encoded by XOO3675.
- ATP + Glycine + 5-Phospho-beta-D-ribosylamine ⇌ ADP + N1-(5-Phospho-D-ribosyl)glycinamide + H+ + Phosphate in the cytosol or cell or cytosol. PRAGS (EC 6.3.4.13), encoded by XOO0537.
- Hypoxanthine + 5-Phospho-alpha-D-ribose 1-diphosphate → IMP + Diphosphate in the cytosol or cell or cytosol. Hypoxanthine phosphoribosyltransferase (Hypoxanthine) (EC 2.4.2.8), encoded by XOO1868.
- H2O + IMP → Inosine + Phosphate in the cytosol or cell or cytosol. 5'-nucleotidase (IMP) (EC 3.1.3.5), encoded by XOO2434 or XOO2956 or XOO4323.
- H2O + Inosine → Hypoxanthine + D-Ribose in the cytosol or cell or cytosol. INSRH (EC 3.2.2.1), encoded by XOO1152.
- H2O + IMP ⇌ 5-Formamido-1-(5-phospho-D-ribosyl)imidazole-4-carboxamide in the cytosol or cell or cytosol. IMP cyclohydrolase (EC 3.5.4.10), encoded by XOO0539.
- H2O + IMP + NAD+ → H+ + NADH + Xanthosine 5'-phosphate in the cytosol or cell or cytosol. IMP dehydrogenase (EC 1.1.1.205), encoded by XOO2194.
- ATP + Ammonia + Xanthosine 5'-phosphate → AMP + GMP + H+ + Diphosphate in the cytosol or cell or cytosol. GMP synthase (EC 6.3.4.1), encoded by XOO2195.
- ATP + GMP → ADP + GDP in the cytosol or cell or cytosol. DGK1 (EC 2.7.4.8), encoded by XOO1145.
- GMP + H2O → Guanosine + Phosphate in the cytosol or cell or cytosol. 5'-nucleotidase (GMP) (EC 3.1.3.5), encoded by XOO2434 or XOO2956 or XOO4323.
- Guanosine + H2O → Guanine + D-Ribose in the cytosol or cell or cytosol. GSNRH (EC 3.2.2.1), encoded by XOO1152.
- Guanine + 5-Phospho-alpha-D-ribose 1-diphosphate → GMP + Diphosphate in the cytosol or cell or cytosol. Guanine phosphoribosyltransferase (EC 2.4.2.8), encoded by XOO1868.
- ATP + L-Glutamine + H2O + Xanthosine 5'-phosphate → AMP + L-Glutamate + GMP + 2 H+ + Diphosphate in the cytosol or cell or cytosol. GMP synthase (EC 6.3.5.2), encoded by XOO2195 or XOO4404.
- H2O + Xanthosine 5'-phosphate → Phosphate + Xanthosine in the cytosol or cell or cytosol. 5'-nucleotidase (XMP) (EC 3.1.3.5), encoded by XOO2434 or XOO2956 or XOO4323.
- H2O + Xanthosine → D-Ribose + Xanthine in the cytosol or cell or cytosol. XTSNRH (EC 3.2.2.1), encoded by XOO1152.
- L-Aspartate + GTP + IMP ⇌ N6-(1,2-Dicarboxyethyl)-AMP + GDP + 2 H+ + Phosphate in the cytosol or cell or cytosol. Adenylosuccinate synthase (EC 6.3.4.4), encoded by XOO0915.
- 5-phosphoribosyl-5-carboxyaminoimidazole ⇌ 5-amino-1-(5-phospho-D-ribosyl)imidazole-4-carboxylate in the cytosol or cell or cytosol. PURE (EC 5.4.99.18), encoded by XOO3210.
- 5-amino-1-(5-phospho-D-ribosyl)imidazole + ATP + Bicarbonate → 5-phosphoribosyl-5-carboxyaminoimidazole + ADP + H+ + Phosphate in the cytosol or cell or cytosol. PURK (EC 6.3.4.18), encoded by XOO3209.
- H2O + UTP → H+ + Phosphate + UDP in the cytosol or cell or cytosol. Nucleoside-triphosphatase (UTP) (EC 3.6.1.15), no gene assigned.
- AMP + H2O → Adenosine + Phosphate in the cytosol or cell or cytosol. 5'-nucleotidase (AMP) (EC 3.1.3.5), encoded by XOO2434 or XOO2956 or XOO4323.
- Adenosine + ATP → ADP + AMP + H+ in the cytosol or cell or cytosol. Adenosine kinase (EC 2.7.1.20), encoded by XOO3971.
- Adenosine + H2O → Adenine + D-Ribose in the cytosol or cell or cytosol. ADNRH (EC 3.2.2.1), encoded by XOO1152.
- H2O + UDPglucose → D-Glucose 1-phosphate + 2 H+ + UMP in the cytosol or cell or cytosol. UDPGASE (EC 3.6.1.8), encoded by XOO1790. Closed in the default model.
- Acetate + ATP → Acetyl phosphate + ADP in the cytosol or cell or cytosol. Acetate kinase (EC 2.7.2.1), encoded by XOO3519.
- ATP + GDP → ADP + GTP in the cytosol or cell or cytosol. Nucleoside-diphosphate kinase (ATP:GDP) (EC 2.7.4.6), encoded by XOO2535.
- GTP + H2O → GMP + H+ + Diphosphate in the cytosol or cell or cytosol. GTPASE (EC 3.6.1.8), encoded by XOO1790.
- ATP + GTP → AMP + Guanosine 3'-diphosphate 5'-triphosphate + H+ in the cytosol or cell or cytosol. GTP diphosphokinase (EC 2.7.6.5), encoded by XOO1736.
- Guanosine 3'-diphosphate 5'-triphosphate + H2O → H+ + Phosphate + Guanosine 3',5'-bis(diphosphate) in the cytosol or cell or cytosol. GRPASE (EC 3.6.1.11), encoded by XOO3669.
- H2O + Guanosine 3',5'-bis(diphosphate) → GDP + Diphosphate in the cytosol or cell or cytosol. Guanosine-3',5'-bis(diphosphate) 3'-diphosphatase (EC 3.1.7.2), encoded by XOO1149.
- Guanosine 3'-diphosphate 5'-triphosphate + H2O → H+ + Phosphate + Guanosine 3',5'-bis(diphosphate) in the cytosol or cell or cytosol. Guanosine-5'-triphosphate,3'-diphosphate diphosphatase (EC 3.6.1.40), encoded by XOO3669.
- GTP → 3',5'-Cyclic GMP + Diphosphate in the cytosol or cell or cytosol. GDNC (EC 4.6.1.1), encoded by XOO1860.
- Adenosine 5'-phosphosulfate + ATP → ADP + H+ + 3'-Phosphoadenylyl sulfate in the cytosol or cell or cytosol. ADSELK (EC 2.7.1.25), encoded by XOO3396.
- CMP + H2O → Cytidine + Phosphate in the cytosol or cell or cytosol. 5'-nucleotidase (CMP) (EC 3.1.3.5), encoded by XOO2434 or XOO2956 or XOO4323.
- ATP + CMP → ADP + CDP in the cytosol or cell or cytosol. Cytidylate kinase (CMP) (EC 2.7.4.14), encoded by XOO2179.
- 2 ATP + Bicarbonate + Ammonia → 2 ADP + Carbamoyl phosphate + H+ + Phosphate in the cytosol or cell or cytosol. CBPS2 (EC 6.3.5.5), encoded by XOO2887 and XOO2888.
- 2 ATP + L-Glutamine + H2O + Bicarbonate → 2 ADP + Carbamoyl phosphate + L-Glutamate + 2 H+ + Phosphate in the cytosol or cell or cytosol. CBPS1 (EC 6.3.5.5), encoded by XOO2887 and XOO2888.
- H+ + Orotidine 5'-phosphate → CO2 + UMP in the cytosol or cell or cytosol. Orotidine-5'-phosphate decarboxylase (EC 4.1.1.23), encoded by XOO0247.
- Cytosine + H2O → Ammonia + Uracil in the cytosol or cell or cytosol. Cytosine deaminase (EC 3.5.4.1), encoded by XOO3979.
- 5,6-dihydrouracil + NADP+ ⇌ H+ + NADPH + Uracil in the cytosol or cell or cytosol. Dihydrouracil dehydrogenase (NADP) (EC 1.3.1.2), no gene assigned.
- ADPribose + H2O → AMP + 2 H+ + alpha-D-Ribose 5-phosphate in the cytosol or cell or cytosol. ADPRPASE (EC 3.6.1.13), encoded by XOO3639.
- H2O + N-Ribosylnicotinamide → Nicotinamide + D-Ribose in the cytosol or cell or cytosol. NRNRH (EC 3.2.2.1), encoded by XOO1152.
- dGMP + H2O → Deoxyguanosine + Phosphate in the cytosol or cell or cytosol. 5'-nucleotidase (dGMP) (EC 3.1.3.5), encoded by XOO2434 or XOO2956 or XOO4323.
- (S)-Dihydroorotate + H2O ⇌ N-Carbamoyl-L-aspartate + H+ in the cytosol or cell or cytosol. Dihydroorotase (EC 3.5.2.3), encoded by XOO2683.
- dAMP + H2O → Deoxyadenosine + Phosphate in the cytosol or cell or cytosol. 5'-nucleotidase (dAMP) (EC 3.1.3.5), encoded by XOO2434 or XOO2956 or XOO4323.
- 5,6-dihydrouracil + H2O ⇌ N-Carbamoyl-beta-alanine in the cytosol or cell or cytosol. Dihydropyrimidinase (5,6-dihydrouracil) (EC 3.5.2.2), encoded by XOO2683.
- ATP + H2O → ADP + H+ + Phosphate in the cytosol or cell or cytosol. ATP maintenance requirement (EC 3.6.1.15), no gene assigned.
- GTP + H2O → GDP + H+ + Phosphate in the cytosol or cell or cytosol. Nucleoside-triphosphatase (GTP) (EC 3.6.1.15), no gene assigned.
- 3-Hydroxypropanoate + NADP+ ⇌ H+ + Malonate semialdehyde + NADPH in the cytosol or cell or cytosol. HPOR (EC 1.1.1.-), encoded by XOO4267.
- 2 ATP + H+ → P1,P4-Bis(5'-adenosyl) tetraphosphate + Diphosphate in the cytosol or cell or cytosol. Ap4A synthetase (EC 2.7.7.-), no gene assigned.
- P1,P4-Bis(5'-adenosyl) tetraphosphate + H2O → 2 ADP + 2 H+ in the cytosol or cell or cytosol. Ap4A hydrolase (EC 3.6.1.41), encoded by XOO3750.